Aflatoxin B1
Cricetulus griseus, Comparative Toxicogenomics Database, MeSH D016604

Aflatoxin B1 metabolite results in increased phosphorylation of protein:
- H2AX (PMID 31103741)
